estradiol-17 beta-glucuronide
organism not stated, Comparative Toxicogenomics Database, MeSH C025483

Interactions in context:
- [4-phenylbutyric acid results in increased activity of ABCC1 protein mutant form] which binds to and results in increased transport of estradiol-17 beta-glucuronide (PMID 22232552)
- ABCC1 protein results in increased transport of estradiol-17 beta-glucuronide (PMID 22232552)
